Caption: Proposed pathways for the cytokine regulation of Baf-3 cell survival. Signals arising from the membrane-proximal portion of the βc chain contribute to the rapid and stable expression of Bcl-xL through activation of STAT5 but downregulate Bim only transiently. By contrast, signals from the membrane-distal domain of the βc chain activate the P13-K/mTOR and Raf/MAPK pathways through Ras stimulation. Either pathway can downregulate Bim expression. When suppressed, Bim cannot inhibit the antiapoptotic functions of Bcl-2 and Bcl-xL and thus contributes to the cytokine-mediated survival of Baf-3 cells.
Paper: Downregulation of Bim, a Proapoptotic Relative of Bcl-2, Is a Pivotal Step in Cytokine-Initiated Survival Signaling in Murine Hematopoietic Progenitors. Tetsuharu Shinjyo, et al. Mol Cell Biol. 2001 Feb;21(3):854-864. PMC86676, F7
Pathway figure: Proposed pathways for the cytokine regulation of Baf-3 cell survival
